Pathway figure: Hunger-satiety circuit and energy balance
Paper: Genes, emotions and gut microbiota: The next frontier for the gastroenterologist. Arturo Panduro, et al. World J Gastroenterol. 2017 May 7;23(17):3030-3042. PMC5423040, Figure 2
Candidate Homo sapiens genes, from OCR of the figure and alias matching: MC4R, ARC, NPY, AGRP, POMC, LEPR, GHSR, INSR, PYY

Caption: Hunger-satiety circuit and energy balance. Energy balance depends on the appropriate compensatory signals from the hypothalamic nucleus. Food intake is promoted by the binding of ghrelin to the GHSR in the NPY/AgRP neurons, blocking anorexigenic signaling. Once food consumption occurs, PYY-Y2R binding has an antagonistic effect on the orexigenic pathway. Leptin and insulin bind to their specific receptors in POMC/CART neurons that in turn induces α-MSH to bind to its MC4R, promoting satiety. Furthermore, leptin and insulin in NYP/AGRP neurons inhibit AgRP signaling. GHSR: Growth hormone secretagogue receptor; NPY/AgRP: Neuropeptide Y/Agouti-related receptor protein; PYY: Peptide YY; Y2R: Y2 receptor; POMC/CART: Pro-opiomelanocortin/cocaine and amphetamine regulated transcript; α-MSH: α-melanocyte-stimulating hormone; PVN: Paraventricular nucleus; ARC: Arcuate nucleus.
